Organism: Plasmodium falciparum 3D7
Source: Malaria Parasite Metabolic Pathways (MPMP)

Proteins in the map:
- acylphosphatase: PF3D7_0605200 (acylphosphatase, putative)
- Acylphosphatase: PF3D7_1111500 (acylphosphatase, putative)
- Aldehyde reductase: PF3D7_1364600 (aldehyde reductase, putative)
- Aldolase: PF3D7_1444800 (fructose-bisphosphate aldolase)
- Aquaglyceroporin: PF3D7_1132800 (aquaglyceroporin)
- ATP-dependent 6-phosphofructokinase: PF3D7_0915400; PF3D7_1128300
- Enolase: PF3D7_1015900 (enolase)
- FAD-dependent glycerol-3-phosphate dehydrogenase: PF3D7_0306400 (FAD-dependent glycerol-3-phosphate dehydrogenase, putative)
- Glyceraldehyde 3-P dehydrogenase: PF3D7_1462800 (glyceraldehyde-3-phosphate dehydrogenase)
- Glycerol kinase: PF3D7_1351600 (glycerol kinase)
- Glycerol-3-phosphate dehydrogenase: PF3D7_1114800 (glycerol-3-phosphate dehydrogenase, putative)
- glycerol-3-phosphate dehydrogenase [NAD+], putative: PF3D7_1216200
- haloacid dehalogenase: PF3D7_1033400 (haloacid dehalogenase-like hydrolase)
- Hexokinase: PF3D7_0624000 (hexokinase)
- Hexose transporter: PF3D7_0204700 (Sugar transporter)
- Lactate dehydrogenase: PF3D7_1324900 (L-lactate dehydrogenase)
- lactate dehydrogenase: PF3D7_1325200
- monocarboxylate transporter: PF3D7_0210300 (monocarboxylate transporter, putative)
- Monocarboxylate transporter: PF3D7_0926400 (monocarboxylate transporter, putative)
- Phosphoglucomutase: PF3D7_1012500 (phosphoglucomutase, putative)
- Phosphoglucose isomerase: PF3D7_1436000 (glucose-6-phosphate isomerase)
- Phosphoglycerate kinase: PF3D7_0922500 (phosphoglycerate kinase)
- Phosphoglycerate kinase: PF3D7_1308500 (conserved Plasmodium protein, unknown function)
- Phosphoglycerate mutase: PF3D7_0310300 (phosphoglycerate mutase, putative); PF3D7_1120100 (phosphoglycerate mutase, putative)
- Pyruvate kinase: PF3D7_0626800 (pyruvate kinase)
- Triose phosphate isomerase: PF3D7_0318800 (triosephosphate isomerase, putative)
- Triose phosphate isomerase: PF3D7_1439900 (triosephosphate isomerase)

Pathway name: Glycolysis

Category: Biochemistry > Carbohydrates
